Methionine Metabolism in Salmonella pan-reactome
Subsystem of iYS1720, a genome-scale metabolic model of Salmonella pan-reactome. It holds 12 reactions and 12 genes.

reaction | equation | compartment | EC | gene rule | PMID
HSST: Homoserine O-succinyltransferase | L-Homoserine + Succinyl-CoA → CoA + O-Succinyl-L-homoserine | cytosol | 2.3.1.46 | MetA [STM4182] | -
SHSL1: O-succinylhomoserine lyase (L-cysteine) | L-Cysteine + O-Succinyl-L-homoserine → L-Cystathionine + H+ + Succinate | cytosol | 2.5.1.48 | MetB [STM4100] or None [STM3624A] | -
CYSTL: Cystathionine b-lyase | L-Cystathionine + H2O → L-Homocysteine + Ammonium + Pyruvate | cytosol | 4.4.1.8 | None [STM1464] or MetC [STM3161] or None [STM1557] | -
METS: Methionine synthase | 5-Methyltetrahydrofolate + L-Homocysteine → H+ + L-Methionine + 5,6,7,8-Tetrahydrofolate | cytosol | 2.1.1.13 | None [STM4188_S] or MetE [STM3965] | -
METAT: Methionine adenosyltransferase | ATP + H2O + L-Methionine → S-Adenosyl-L-methionine + Phosphate + Diphosphate | cytosol | 2.5.1.6 | MetK [STM3090] | -
METOX1s: Methionine oxidation (spontaneous) | Hydrogen peroxide + L-Methionine → H2O + L-Methionine Sulfoxide | cytosol | - | none (spontaneous) | -
METSOXR1: L-methionine-S-oxide reductase | L-Methionine Sulfoxide + Reduced thioredoxin → H2O + L-Methionine + Oxidized thioredoxin | cytosol | 1.8.4.14, 1.8.4.13 | (MsrA [STM4408] and TrxC [STM2649]) or (MsrA [STM4408] and TrxA [STM3915]) | -
METOX2s: Methionine oxidation 2 (spontaneous) | Hydrogen peroxide + L-Methionine → H2O + L-methionine-R-sulfoxide | cytosol | - | none (spontaneous) | -
METSOXR2: L-methionine-R-sulfoxide reductase | L-methionine-R-sulfoxide + Reduced thioredoxin → H2O + L-Methionine + Oxidized thioredoxin | cytosol | 1.8.4.14 | (YeaA [STM1291] and TrxC [STM2649]) or (YeaA [STM1291] and TrxA [STM3915]) | -
AHCYSNS: S-adenosylhomocysteine nucleosidase | S-Adenosyl-L-homocysteine + H2O → Adenine + S-Ribosyl-L-homocysteine | cytosol | 3.2.2.9 | Pfs [STM0207] | -
RHCCE: S-ribosylhomocysteine cleavage enzyme | S-Ribosyl-L-homocysteine → 4,5-dihydroxy-2,3-pentanedione + L-Homocysteine | cytosol | 4.4.1.21 | LuxS [STM2817] (can also be spontaneous) | -
DHPTDCs: 4,5-dihydroxy-2,3-pentanedione cyclization (spontaneous) | 4,5-dihydroxy-2,3-pentanedione → H2O + 4-hydroxy-5-methyl-3(2H)-furanone | cytosol | - | none (spontaneous) | -